N-isobutyl-N-(4-methoxyphenylsulfonyl)glycylhydroxamic acid
Homo sapiens, Comparative Toxicogenomics Database, MeSH C500716

Interactions in context:
- N-isobutyl-N-(4-methoxyphenylsulfonyl)glycylhydroxamic acid inhibits the reaction [Zinc results in increased phosphorylation of EGFR protein] (PMID 12972402)
- N-isobutyl-N-(4-methoxyphenylsulfonyl)glycylhydroxamic acid inhibits the reaction [Zinc results in increased secretion of HBEGF protein] (PMID 12972402)
